MNXR200626: reaction in the MetaNetX namespace

Reaction: ADP-D-glycero-beta-D-manno-heptose (MNXM1107947) + [alpha-D,D-Hep-(1->3)]2-alpha-D-Glu-(1->3)-[alpha-D-Glu-(1->6)]3-alpha-D,D-Hep-(1->3)-beta-L-Fuc-(1->3)-alpha-D-GlcNAc-diphospho-ditrans,octacis-undecaprenol (MNXM1560184) = [alpha-D,D-Hep-(1->3)]3-alpha-D-Glu-(1->3)-[alpha-D-Glu-(1->6)]3-alpha-D,D-Hep-(1->3)-beta-L-Fuc-(1->3)-alpha-D-GlcNAc-diphospho-ditrans,octacis-undecaprenol (MNXM1560185) + H(+) (MNXM1) + ADP (MNXM40333)
Mass and charge balanced.
Compounds:
- ADP-D-glycero-beta-D-manno-heptose (MNXM1107947; chebi:59967), C17H25N5O16P2, charge -2, SMILES NC1=C2N=CN([C@@H]3O[C@H](COP(=O)([O-])OP(=O)([O-])O[C@@H]4O[C@H]([C@H](O)CO)[C@@H](O)[C@H](O)[C@@H]4O)[C@@H](O)[C@H]3O)C2=NC=N1
- [alpha-D,D-Hep-(1->3)]2-alpha-D-Glu-(1->3)-[alpha-D-Glu-(1->6)]3-alpha-D,D-Hep-(1->3)-beta-L-Fuc-(1->3)-alpha-D-GlcNAc-diphospho-ditrans,octacis-undecaprenol (MNXM1560184; metacycM:CPD2DNV-30), C114H189NO54P2, charge -2, SMILES CC(=O)N[C@H]1[C@@H](OP(=O)([O-])OP(=O)([O-])OC/C=C(/C)CC/C=C(/C)CC/C=C(/C)CC/C=C(/C)CC/C=C(/C)CC/C=C(/C)CC/C=C(/C)CC/C=C(/C)CC/C=C(\C)CC/C=C(\C)CCC=C(C)C)O[C@H](CO)[C@@H](O)[C@@H]1O[C@H]1O[C@@H](C)[C@@H](O)[C@@H](O[C@H]2O[C@H]([C@@H](CO)O[C@H]3O[C@H](CO[C@H]4O[C@H](CO[C@H]5O[C@H](CO)[C@@H](O)[C@H](O[C@H]6O[C@H](CO)[C@@H](O)[C@H](O[C@H]7O[C@H]([C@H](O)CO)[C@@H](O)[C@H](O[C@H]8O[C@H]([C@H](O)CO)[C@@H](O)[C@H](O)[C@@H]8O)[C@@H]7O)[C@H]6O)[C@H]5O)[C@@H](O)[C@H](O)[C@H]4O)[C@@H](O)[C@H](O)[C@H]3O)[C@@H](O)[C@H](O)[C@@H]2O)[C@@H]1O
- [alpha-D,D-Hep-(1->3)]3-alpha-D-Glu-(1->3)-[alpha-D-Glu-(1->6)]3-alpha-D,D-Hep-(1->3)-beta-L-Fuc-(1->3)-alpha-D-GlcNAc-diphospho-ditrans,octacis-undecaprenol (MNXM1560185; metacycM:CPD2DNV-31), C121H201NO60P2, charge -2, SMILES CC(=O)N[C@H]1[C@@H](OP(=O)([O-])OP(=O)([O-])OC/C=C(/C)CC/C=C(/C)CC/C=C(/C)CC/C=C(/C)CC/C=C(/C)CC/C=C(/C)CC/C=C(/C)CC/C=C(/C)CC/C=C(\C)CC/C=C(\C)CCC=C(C)C)O[C@H](CO)[C@@H](O)[C@@H]1O[C@H]1O[C@@H](C)[C@@H](O)[C@@H](O[C@H]2O[C@H]([C@@H](CO)O[C@H]3O[C@H](CO[C@H]4O[C@H](CO[C@H]5O[C@H](CO)[C@@H](O)[C@H](O[C@H]6O[C@H](CO)[C@@H](O)[C@H](O[C@H]7O[C@H]([C@H](O)CO)[C@@H](O)[C@H](O[C@H]8O[C@H]([C@H](O)CO)[C@@H](O)[C@H](O[C@H]9O[C@H]([C@H](O)CO)[C@@H](O)[C@H](O)[C@@H]9O)[C@@H]8O)[C@@H]7O)[C@H]6O)[C@H]5O)[C@@H](O)[C@H](O)[C@H]4O)[C@@H](O)[C@H](O)[C@H]3O)[C@@H](O)[C@H](O)[C@@H]2O)[C@@H]1O
- H(+) (MNXM1; mnx:PROTON), H, charge 1, SMILES [H+]
- ADP (MNXM40333; chebi:456216), C10H12N5O10P2, charge -3, SMILES NC1=NC=NC2=C1N=CN2[C@@H]1O[C@H](COP(=O)([O-])OP(=O)([O-])[O-])[C@@H](O)[C@H]1O
EC numbers: 2.4.1

The same reaction in each source database:
- MetaCyc RXN2DNV-25: ADP-D-glycero-beta-D-manno-heptose + [alpha-D,D-Hep-(1->3)]2-alpha-D-Glu-(1->3)-[alpha-D-Glu-(1->6)]3-alpha-D,D-Hep-(1->3)-beta-L-Fuc-(1->3)-alpha-D-GlcNAc-diphospho-ditrans,octacis-undecaprenol => [alpha-D,D-Hep-(1->3)]3-alpha-D-Glu-(1->3)-[alpha-D-Glu-(1->6)]3-alpha-D,D-Hep-(1->3)-beta-L-Fuc-(1->3)-alpha-D-GlcNAc-diphospho-ditrans,octacis-undecaprenol + ADP + H+
